256 reactions in ModelSEED biochemistry, ordered through shared intermediates.

129. H2O + 2-Oxocyclohexane-1-carbonyl-CoA <=> H+ + Pimeloyl-CoA
  R05592, rxn03871; EC 3.1.2.-
130. H+ + 3-Hydroxypimelyl-CoA => 2 H2O + 6-Ketoxycyclohex-1-ene-1-carboxyl-CoA
  R05594, rxn03873; EC 3.7.1.-, 3.7.1.21
131. 2-Hydroxycyclohexane-1-carboxyl-CoA => H2O + Cyclohex-1-ene-1-carboxyl-CoA
  R05600, rxn03879; EC 4.2.1.-; dG'0 -14.5 +/- 0.7 kcal/mol (eQuilibrator)
132. Cyclohex-1-ene-1-carboxyl-CoA + Electron-transferring flavoprotein <=> Cyclohexa-1,5-dienecarbonyl-CoA + Reduced electron-transferring flavoprotein
  cyclohex-1-ene-1-carbonyl-CoA:electron transfer flavoprotein oxidoreductase, rxn39933; EC 1.3.8.10
133. 2 H+ + Cyclohexa-1,5-dienecarbonyl-CoA <=> Cyclohex-1-ene-1-carboxyl-CoA
  R09252, rxn16112
134. cis-4-(1'-Hydroxynaphth-2'-yl)-2-oxobut-3-enoate => 2-Hydroxy-2H-benzo[h]chromene-2-carboxylate
  R05642, rxn03914; EC 5.1.2.-
135. H2O + cis-4-(1'-Hydroxynaphth-2'-yl)-2-oxobut-3-enoate <=> Pyruvate + 1-Hydroxy-2-naphthaldehyde
  R05648, rxn03920; EC 4.1.2.-; dG'0 2.1 +/- 0.5 kcal/mol (eQuilibrator)
136. Pyruvate + Salicylaldehyde <=> H2O + trans-O-Hydroxybenzylidenepyruvate
  (3E)-4-(2-hydroxyphenyl)-2-oxobut-3-enoate hydro-lyase, rxn03484; EC 4.1.2.45, 4.2.1.-; dG'0 -2.1 +/- 0.5 kcal/mol (eQuilibrator)
137. trans-O-Hydroxybenzylidenepyruvate => 2-Hydroxychromene-2-carboxylate
  2-hydroxy-2H-chromene-2-carboxylate---(3E)-4-(2-hydroxyphenyl)-2-oxobut-3-enoate isomerase, rxn03485; EC 5.3.99.-, 5.99.1.4
138. 2-Hydroxy-4-isopropenylcyclohexane-1-carboxyl-CoA => H2O + Perillyl-CoA
  2-hydroxy-4-isopropenylcyclohexane-1-carboxyl-CoA hydro-lyase, rxn04237; EC 4.2.1.-; dG'0 -14.5 +/- 0.7 kcal/mol (eQuilibrator)
139. (1R,2S,4R)-Neo-dihydrocarveol => 2 H+ + (1R,4R)-Dihydrocarvone
  menth-8-en-2-ol:NAD+ oxidoreductase, rxn04244; EC 1.1.1.296; dG'0 -11.3 +/- 0.6 kcal/mol (eQuilibrator)
140. (1R,4R)-Dihydrocarvone => (4R,7R)-4-Isopropenyl-7-methyl-2-oxo-oxepanone
  monocyclic monoterpene ketone monooxygenase, rxn04252; EC 1.14.13.105
141. (4R,7R)-4-Isopropenyl-7-methyl-2-oxo-oxepanone => (3R)-6-Hydroxy-3-isopropenyl-heptanoate
  monoterpene epsilon-lactone hydrolase, rxn04256; EC 3.1.1.83
142. (3R)-6-Hydroxy-3-isopropenyl-heptanoate => 2 H+ + (3R)-3-Isopropenyl-6-oxoheptanoate
  R06394, rxn04260; dG'0 -7.1 +/- 0.5 kcal/mol (eQuilibrator)
143. ATP + CoA + (3R)-3-Isopropenyl-6-oxoheptanoate <=> ADP + Phosphate + (3R)-3-Isopropenyl-6-oxoheptanoyl-CoA
  (3R)-3-isopropenyl-6-oxoheptanoate:CoA ligase (ADP-forming), rxn04262; EC 6.2.1.-; dG'0 0.7 +/- 0.4 kcal/mol (eQuilibrator)
144. ATP + CoA + (3R)-3-Isopropenyl-6-oxoheptanoate <=> PPi + AMP + (3R)-3-Isopropenyl-6-oxoheptanoyl-CoA
  (3R)-3-isopropenyl-6-oxoheptanoate:CoA ligase (AMP-forming), rxn04373; EC 6.2.1.-; dG'0 -2.8 +/- 0.4 kcal/mol (eQuilibrator)
145. Phenylpropanoate => Dihydro-3-coumaric acid
  R06780, rxn04595
146. NADH + O2 + H+ + Dihydro-3-coumaric acid => H2O + NAD + 2,3-Dihydroxyphenylpropanoate
  3-(3-hydroxyphenyl)propanoate,NADH:oxygen oxidoreductase (2-hydroxylating), rxn04601; EC 1.14.13.127
147. O2 + 2,3-Dihydroxyphenylpropanoate => H+ + 2-Hydroxy-6-oxonona-2,4-diene-1,9-dioate
  R04376, rxn03038; EC 1.13.11.16
148. H2O + 2-Hydroxy-6-oxonona-2,4-diene-1,9-dioate => Succinate + H+ + Oxopent-4-enoate
  2-Hydroxy-6-oxonona-2,4-diene-1,9-dioate succinylhydrolase, rxn01895; EC 3.7.1.-, 3.7.1.14; dG'0 -12.7 +/- 0.7 kcal/mol (eQuilibrator)
149. (E)-Cinnamate => 3-Coumaric acid
  R06781, rxn04596
150. NADH + O2 + H+ + 3-Coumaric acid => H2O + NAD + 2,3-dihydroxicinnamic acid
  (2E)-3-(3-hydroxyphenyl)prop-2-enoate,NADH:oxygen oxidoreductase (2-hydroxylating), rxn04602; EC 1.14.13.127
151. O2 + 2,3-dihydroxicinnamic acid => H+ + 2-Hydroxy-6-ketononatrienedioate
  R06788, rxn04603; EC 1.13.11.16
152. H2O + 2-Hydroxy-6-ketononatrienedioate => H+ + Fumarate + Oxopent-4-enoate
  R06789, rxn04604; EC 3.7.1.-, 3.7.1.14
153. Fumarate + Toluol <=> Benzylsuccinate
  Benzylsuccinate fumarate-lyase, rxn03877; EC 4.1.99.11; dG'0 -10.2 +/- 0.5 kcal/mol (eQuilibrator)
154. Succinyl-CoA + Benzylsuccinate <=> Succinate + Benzylsuccinyl-CoA
  R05588, rxn03868; EC 2.8.3.15; dG'0 -0.2 +/- 0.4 kcal/mol (eQuilibrator)
155. Benzylsuccinyl-CoA + 2 Electron-transferring flavoprotein <=> E-Phenylitaconyl-CoA + 2 Reduced electron-transferring flavoprotein
  (R)-benzylsuccinyl-CoA:electron transfer flavoprotein oxidoreductase, rxn06940; EC 1.3.8.3, 1.3.99.21
156. H2O + E-Phenylitaconyl-CoA <=> (Hydroxymethylphenyl)succinyl-CoA
  R05599, rxn03878; EC 4.2.1.-; dG'0 0.2 +/- 0.5 kcal/mol (eQuilibrator)
157. NAD + (Hydroxymethylphenyl)succinyl-CoA <=> NADH + H+ + Benzoylsuccinyl-CoA
  (3S)-3-Hydroxyacyl-CoA:NAD+ oxidoreductase, rxn03860; EC 1.1.1.35; dG'0 6.4 +/- 0.3 kcal/mol (eQuilibrator)
158. CoA + Benzoylsuccinyl-CoA <=> Succinyl-CoA + Benzoyl-CoA
  R05587, rxn03867; EC 2.3.1.-, 2.3.1.M17; dG'0 -6.7 +/- 0.7 kcal/mol (eQuilibrator)
159. Succinyl-CoA + Naphthyl-2-methyl-succinic acid <=> Succinate + Naphthyl-2-methyl-succinyl-CoA
  R06904, rxn04713; EC 2.8.3.-; dG'0 -0.2 +/- 0.4 kcal/mol (eQuilibrator)
160. Naphthyl-2-methyl-succinyl-CoA <=> 2 H+ + Naphthyl-2-methylene-succinyl-CoA
  R06905, rxn04714; EC 1.3.99.-; dG'0 1.2 +/- 0.6 kcal/mol (eQuilibrator)
161. H2O + Naphthyl-2-methylene-succinyl-CoA <=> Naphthyl-2-hydroxymethyl-succinyl CoA
  R06906, rxn04715; EC 4.2.1.-; dG'0 0.2 +/- 0.5 kcal/mol (eQuilibrator)
162. Naphthyl-2-hydroxymethyl-succinyl CoA => 2 H+ + Naphthyl-2-oxomethyl-succinyl-CoA
  R06907, rxn04716; EC 1.1.-.-; dG'0 -7.1 +/- 0.5 kcal/mol (eQuilibrator)
163. CoA + Naphthyl-2-oxomethyl-succinyl-CoA <=> Succinyl-CoA + 2-Naphthoyl-CoA
  R06908, rxn04717; EC 2.3.1.-; dG'0 -6.7 +/- 0.7 kcal/mol (eQuilibrator)
164. NADH + O2 + H+ + Phenylpropanoate => NAD + cis-3-(3-carboxyethyl)-3,5-cyclohexadiene-1,2-diol
  3-phenylpropanoate,NADH:oxygen oxidoreductase (2,3-hydroxylating), rxn04597; EC 1.14.12.19
165. NAD + cis-3-(3-carboxyethyl)-3,5-cyclohexadiene-1,2-diol => NADH + H+ + 2,3-Dihydroxyphenylpropanoate
  3-(cis-5,6-dihydroxycyclohexa-1,3-dien-1-yl)propanoate:NAD+ oxidoreductase, rxn04599; EC 1.3.1.87
166. NADH + O2 + H+ + (E)-Cinnamate => NAD + cis-3-(3-Carboxyethenyl)-3,5-cyclohexadiene-1,2-diol
  trans-cinnamate,NADH:oxygen oxidoreductase (2,3-hydroxylating), rxn04598; EC 1.14.12.19
167. NAD + cis-3-(3-Carboxyethenyl)-3,5-cyclohexadiene-1,2-diol => NADH + H+ + 2,3-dihydroxicinnamic acid
  (2E)-3-(cis-5,6-dihydroxycyclohexa-1,3-dien-1-yl)prop-2-enoate:NAD+ oxidoreductase, rxn04600; EC 1.3.1.87
168. NADH + O2 + H+ + Trichlorobenzene A => NAD + 3,4,6-Trichloro-cis-1,2-dihydroxycyclohexa-3,5-diene
  R06831, rxn04646; EC 1.14.12.-
169. NAD + 3,4,6-Trichloro-cis-1,2-dihydroxycyclohexa-3,5-diene => NADH + H+ + 3,4,6-Trichlorocatechol
  cis-1,2-dihydrobenzene-1,2-diol:NAD+ oxidoreductase, rxn04647; EC 1.3.1.19, 1.3.1.an
170. NADH + O2 + H+ + Chlorobenzene => NAD + 3-Chloro-cis-1,2-dihydroxycyclohexa-3,5-diene
  R06856, rxn04671; EC 1.14.12.-
171. NADH + H+ + 3-Chlorocatechol => NAD + 3-Chloro-cis-1,2-dihydroxycyclohexa-3,5-diene
  cis-1,2-dihydrobenzene-1,2-diol:NAD+ oxidoreductase, rxn04672; EC 1.3.1.19
172. NADH + O2 + H+ + 1-Methylnaphthalene => NAD + cis-1,2-Dihydroxy-1,2-dihydro-8-methylnaphthalene
  naphthalene,NADH:oxygen oxidoreductase (1,2-hydroxylating), rxn04718; EC 1.14.12.12
173. NAD + cis-1,2-Dihydroxy-1,2-dihydro-8-methylnaphthalene => NADH + H+ + 1,2-Dihydroxy-8-methylnaphthalene
  cis-1,2-dihydronaphthalene-1,2-diol:NAD+ 1,2-oxidoreductase, rxn04719; EC 1.3.1.29
174. O2 + 1,2-Dihydroxy-8-methylnaphthalene => H+ + 2-Hydroxy-8-methylchromene-2-carboxylate
  R06911, rxn04720; EC 1.13.-.-
175. 2-Hydroxy-3-methylbenzalpyruvate => 2-Hydroxy-8-methylchromene-2-carboxylate
  R06912, rxn04721; EC 5.3.99.-
176. H2O + 2-Hydroxy-3-methylbenzalpyruvate <=> Pyruvate + 3-Methylsalicylaldehyde
  R06913, rxn04722; EC 4.2.1.-; dG'0 2.1 +/- 0.5 kcal/mol (eQuilibrator)
177. H2O + NAD + 3-Methylsalicylaldehyde => NADH + 2 H+ + 3-Methylsalicylate
  R06914, rxn04723; EC 1.2.1.-; dG'0 -8.5 +/- 0.4 kcal/mol (eQuilibrator)
178. NADH + O2 + 2 H+ + 3-Methylsalicylate => H2O + NAD + CO2 + 3-Methylcatechol
  salicylate,NADH:oxygen oxidoreductase (1-hydroxylating,decarboxylating), rxn04724; EC 1.14.13.1
179. NADH + O2 + H+ + 1-Methylnaphthalene => H2O + NAD + 1-Naphthalenemethanol
  R06916, rxn04725; EC 1.14.13.-
180. NAD + 1-Naphthalenemethanol <=> NADH + H+ + 1-Naphthaldehyde
  1-hydroxymethylnaphthalene:NAD+ oxidoreductase, rxn04726; EC 1.1.1.1; dG'0 6.9 +/- 0.3 kcal/mol (eQuilibrator)
181. H2O + NAD + 1-Naphthaldehyde => NADH + 2 H+ + 1-Naphthoic acid
  R06918, rxn04727; EC 1.2.1.-; dG'0 -8.6 +/- 0.4 kcal/mol (eQuilibrator)
182. NADH + O2 + H+ + 2-Methylnaphthalene => H2O + NAD + (2-Naphthyl)methanol
  R06926, rxn04735; EC 1.14.13.-
183. NAD + (2-Naphthyl)methanol <=> NADH + H+ + 2-Naphthaldehyde
  (2-naphthyl)methanol:NAD+ oxidoreductase, rxn04736; EC 1.1.1.1; dG'0 6.9 +/- 0.3 kcal/mol (eQuilibrator)
184. H2O + NAD + 2-Naphthaldehyde => NADH + 2 H+ + 2-Naphthoic acid
  R06928, rxn04737; EC 1.2.1.-; dG'0 -8.6 +/- 0.4 kcal/mol (eQuilibrator)
185. NADH + O2 + H+ + Phenanthrene => NAD + (+)-cis-3,4-Dihydrophenanthrene-3,4-diol
  R05843, rxn06984; EC 1.13.11.-
186. NAD + (+)-cis-3,4-Dihydrophenanthrene-3,4-diol => NADH + H+ + Phenanthrene-3,4-diol
  (+)-cis-3,4-dihydrophenanthrene-3,4-diol:NAD+ 3,4-oxidoreductase, rxn02899; EC 1.3.1.49
187. O2 + Phenanthrene-3,4-diol => H+ + 2-Hydroxy-2H-benzo[h]chromene-2-carboxylate
  R05650, rxn03922; EC 1.13.11.-
188. 2,6-Dibromophenol => 2,6-Dibromohydroquinone
  R07784, rxn07598
189. 2,6-Dibromohydroquinone => 2-Bromomaleylacetate
  R07785, rxn07599
190. NADH + O2 + H+ + 2-Fluorobenzoate => NAD + 6-Fluorocyclohexadiene-cis,cis-1,2-diol-1-carboxylate
  2-fluorobenzoate,NADH:oxygen oxidoreductase (1,2-hydroxylating), rxn07890; EC 1.14.12.10
191. NADH + O2 + H+ + Fluorobenzene => NAD + 4-Fluorocyclohexadiene-cis,cis-1,2-diol
  R08103, rxn07892; EC 1.14.12.-
192. NAD + 4-Fluorocyclohexadiene-cis,cis-1,2-diol <=> NADH + H+ + 4-Fluorocatechol
  R08105, rxn07894; EC 1.3.1.-
193. NADH + O2 + H+ + 3-Fluorobenzoate => NAD + 5-Fluorocyclohexadiene-cis,cis-1,2-diol-1-carboxylate
  3-fluorobenzoate,NADH:oxygen oxidoreductase (1,2-hydroxylating), rxn07897; EC 1.14.12.10
194. NAD + 5-Fluorocyclohexadiene-cis,cis-1,2-diol-1-carboxylate <=> NADH + CO2 + 4-Fluorocatechol
  5-Fluorocyclohexadiene-cis,cis-1,2-diol-1-carboxylate:NAD+oxidoreductase (decarboxylating), rxn07900; EC 1.3.1.25
195. NADH + O2 + H+ + 4-Fluorobenzoate => NAD + 4-Fluorocyclohexadiene-cis,cis-1,2-diol-1-carboxylate
  4-fluorobenzoate,NADH:oxygen oxidoreductase (1,2-hydroxylating), rxn07898; EC 1.14.12.10
196. NAD + 4-Fluorocyclohexadiene-cis,cis-1,2-diol-1-carboxylate <=> NADH + CO2 + 4-Fluorocatechol
  4-fluorocyclohexadiene-cis,cis-1,2-diol-1-carboxylate:NAD+oxidoreductase (decarboxylating), rxn07901; EC 1.3.1.25
197. 3-Fluorocatechol => 6-Fluorocyclohexadiene-cis,cis-1,2-diol-1-carboxylate
  R08123, rxn07911; EC 1.3.1.-
198. NAD + CoA + Propanal <=> NADH + H+ + Propionyl-CoA
  propanal:NAD+ oxidoreductase (CoA-acylating), rxn09944; EC 1.2.1.-, 1.2.1.87
199. NADPH + O2 + H+ + Cinnamoyl-CoA => H2O + NADP + 4-Coumaroyl-CoA
  trans-cinnamate,NADPH:oxygen oxidoreductase (4-hydroxylating), rxn14020; EC 1.14.13.11
200. 4-Coumaroyl-CoA => Caffeoyl-CoA
  p-coumaroyl-CoA:caffeoyl-CoA 3-hydroxylase, rxn05139; EC 1.14.13.-
201. NADH + O2 + H+ + 1,2,3,4-Tetrachlorobenzene => NAD + cis-Chlorobenzene dihydrodiol
  R09130, rxn15992; EC 1.14.12.-
202. NAD + cis-Chlorobenzene dihydrodiol => NADH + 2 H+ + Tetrachlorocatechol
  R09132, rxn15994; EC 1.3.1.-
203. NADPH + O2 + H+ + 1,2,3,4-Tetrachlorobenzene => NADP + cis-Chlorobenzene dihydrodiol
  R09131, rxn15993; EC 1.14.12.-
204. NADP + cis-Chlorobenzene dihydrodiol => NADPH + 2 H+ + Tetrachlorocatechol
  R09133, rxn15995; EC 1.3.1.-
205. NADH + O2 + H+ + 2,4-Dichlorotoluene => NAD + 4,6-Dichloro-3-methyl-cis-1,2-dihydroxycyclohexa-3,5-diene
  R09201, rxn16063; EC 1.14.12.-
206. NAD + 4,6-Dichloro-3-methyl-cis-1,2-dihydroxycyclohexa-3,5-diene => NADH + H+ + 4,6-Dichloro-3-methylcatechol
  R09213, rxn16075; EC 1.3.1.-
207. 4-Methyl-3-oxoadipate => H2O + 4-Methyl-3-oxoadipate-enol-lactone
  R09226, rxn16088; EC 3.1.1.-, 3.1.1.24
208. NADH + O2 + H+ + Phthalate => NAD + Phthalate 3,4-cis-dihydrodiol
  R09227, rxn16089; EC 1.14.12.-
209. NAD + Phthalate 3,4-cis-dihydrodiol <=> NADH + H+ + 3,4-Dihydroxyphthalate
  R09228, rxn16090; EC 1.3.1.-
210. NADPH + O2 + H+ + Carbazole => NADP + 2'-Aminobiphenyl-2,3-diol
  9H-carbazole,NADPH:oxygen oxidoreductase (2,3-hydroxylating), rxn16354; EC 1.14.12.22
211. O2 + 2-Oxoglutarate + 4-CPA => CO2 + Succinate + Glyoxalate + p-Chlorophenol
  unnamed reaction, rxn39502
212. NAD + (1R,2S,4R)-Neo-dihydrocarveol <=> NADH + H+ + (1R,4R)-Dihydrocarvone
  menth-8-en-2-ol:NAD+ oxidoreductase, rxn39696; EC 1.1.1.296; dG'0 2.2 +/- 0.4 kcal/mol (eQuilibrator)
213. NADPH + O2 + H+ + (1R,4R)-Dihydrocarvone => H2O + NADP + (4R,7R)-4-Isopropenyl-7-methyl-2-oxo-oxepanone
  monocyclic monoterpene ketone monooxygenase, rxn39702; EC 1.14.13.105
214. H2O + (4R,7R)-4-Isopropenyl-7-methyl-2-oxo-oxepanone => H+ + (3R)-6-Hydroxy-3-isopropenyl-heptanoate
  monoterpene epsilon-lactone hydrolase, rxn39706
215. NADH + O2 + H+ + Benzene => H2O + NAD + Phenol
  phenol hydroxylase, rxn39978
216. NAD + cis-1,2-dihydroxybenzoate => NADH + CO2 + Catechol
  (1R,6S)-1,6-dihydroxycyclohexa-2,4-diene-1-carboxylate:NAD+ oxidoreductase (decarboxylating), rxn00584; EC 1.3.1.25
217. NADH + O2 + H+ + 4-Hydroxybenzoate => H2O + NAD + Protocatechuate
  4-hydroxybenzoate,NADH:oxygen oxidoreductase (3-hydroxylating), rxn00960; EC 1.14.13.33
218. NADPH + O2 + H+ + 4-Hydroxybenzoate => H2O + NADP + Protocatechuate
  4-hydroxybenzoate,NADPH:oxygen oxidoreductase (3-hydroxylating), rxn00962; EC 1.14.13.2, 1.14.13.33
219. ATP + CoA + 4-Hydroxybenzoate <=> PPi + AMP + 4-Hydroxybenzoyl-CoA
  4-Hydroxybenzoate:CoA ligase (AMP-forming), rxn00964; EC 6.2.1.27; dG'0 -1.8 +/- 0.4 kcal/mol (eQuilibrator)
220. 4-Hydroxybenzoyl-CoA + AH2 <=> H2O + Benzoyl-CoA + A
  benzoyl-CoA:acceptor oxidoreductase, rxn11651; EC 1.3.7.9
221. H2O + Ethylenzene + A <=> (S)-1-Phenylethanol + AH2
  ethylbenzene:(acceptor) oxidoreductase, rxn06960; EC 1.17.99.2
222. O2 + 4-Anisic acid + AH2 <=> H2O + Formaldehyde + 4-Hydroxybenzoate + A
  4-Methoxybenzoate,hydrogen-donor:oxygen oxidoreductase (O-demethylating), rxn05960; EC 1.14.99.15
223. 2-Hydroxy-4-isopropenylcyclohexane-1-carboxyl-CoA + A <=> 4-Isopropenyl-2-oxy-cyclohexanecarboxyl-CoA + AH2
  R06370, rxn07103; EC 1.1.-.-
224. H2O + 4-Isopropenyl-2-oxy-cyclohexanecarboxyl-CoA <=> H+ + 3-Isopropenylpimelyl-CoA
  R06371, rxn04238; EC 3.7.1.-
225. H2O + NAD + 2-Hydroxymuconic semialdehyde => NADH + 2 H+ + 2-Hydroxymuconate
  2-Hydroxymuconate semialdehyde:NAD+ 6-oxidoreductase, rxn01993; EC 1.2.1.32, 1.2.1.85; dG'0 -8.9 +/- 0.4 kcal/mol (eQuilibrator)
226. NADH + O2 + H+ + Toluol => NAD + Toluene-cis-dihydrodiol
  toluene,NADH:oxygen oxidoreductase (1,2-hydroxylating), rxn02539; EC 1.14.12.11
227. NAD + Toluene-cis-dihydrodiol => NADH + H+ + 3-Methylcatechol
  Toluene-cis-1,2-dihydrodiol:NAD+ oxidoreductase, rxn02860; EC 1.3.1.19
228. NADPH + O2 + H+ + Toluol => H2O + NADP + o-Cresol
  Toluene,NADPH:oxogen oxidoreductase (2-hydroxylating), rxn02540; EC 1.14.13.7
229. NADPH + O2 + H+ + o-Cresol => H2O + NADP + 3-Methylcatechol
  o-Cresol,NADPH:oxogen oxidoreductase (2-hydroxylating), rxn02577; EC 1.14.13.7
230. NADPH + O2 + H+ + Toluol => H2O + NADP + m-Cresol
  Toluene,NADPH:oxogen oxidoreductase (3-hydroxylating), rxn02541; EC 1.14.13.-
231. NADH + O2 + H+ + m-Cresol => H2O + NAD + 3-Hydroxybenzyl alcohol
  R07665, rxn07480; EC 1.14.13.-
232. NADP + 3-Hydroxybenzyl alcohol <=> NADPH + H+ + 3-Hydroxybenzaldehyde
  3-Hydroxybenzyl-alcohol:NADP+ oxidoreductase, rxn02887; EC 1.1.1.97; dG'0 1.0 +/- 0.0 kcal/mol (openTECR)
233. H2O + NADP + 3-Hydroxybenzaldehyde <=> NADPH + 2 H+ + 3-Hydroxybenzoate
  3-hydroxybenzaldehyde:NADP+ oxidoreductase, rxn07481; EC 1.2.1.7; dG'0 -6.8 +/- 0.6 kcal/mol (eQuilibrator)
234. H2O + NAD + 3-Hydroxybenzaldehyde <=> NADH + 2 H+ + 3-Hydroxybenzoate
  3-hydroxybenzaldehyde:NAD+ oxidoreductase, rxn07482; EC 1.2.1.28, 1.2.1.64; dG'0 -6.8 +/- 0.5 kcal/mol (eQuilibrator)
235. H2O + NADP + 5-Carboxymethyl-2-hydroxymuconic semialdehyde => NADPH + 2 H+ + 5-Carboxymethyl-2-hydroxymuconate
  5-carboxymethyl-2-hydroxymuconic-semialdehyde:NADP+ oxidoreductase, rxn03056; EC 1.1.1.312, 1.2.1.45; dG'0 -9.3 +/- 0.4 kcal/mol (eQuilibrator)
236. NAD + 6-Hydroxyhexanoate <=> NADH + H+ + 6-Oxohexanoate
  6-Hydroxyhexanoate:NAD oxidoreductase, rxn03595; EC 1.1.1.258; dG'0 6.9 +/- 0.3 kcal/mol (eQuilibrator)
237. NADPH + O2 + H+ + Toluate => NADP + 4-Methylcyclohexa-3,5-diene-1,2-cis-diol-1-carboxylic acid
  R05291, rxn03603; EC 1.14.12.-
238. NADP + 4-Methylcyclohexa-3,5-diene-1,2-cis-diol-1-carboxylic acid => NADPH + CO2 + 4-Methylcatechol
  cis-1,2-Dihydroxy-4-methylcyclohexa-3,5-diene-1-carboxylate:NADP+ oxidoreductase (decarboxylating), rxn03605; EC 1.3.1.67
239. O2 + 4-Methylcatechol => 2 H+ + 3-Methyl-cis,cis-muconate
  4-Methylcatechol:oxygen 1,2-oxidoreductase(decyclizing), rxn03611; EC 1.13.11.1
240. H+ + 3-Methyl-cis,cis-muconate => 3-Methylmuconolactone
  muconate cycloisomerase, rxn16091; EC 5.5.1.1
241. 3-Methylmuconolactone => H+ + 4-Methyl-3-oxoadipate-enol-lactone
  3-methyl-5-oxo-2,5-dihydrofuran-2-acetate delta3-delat2-isomerase, rxn16087; EC 5.3.3.-, 5.3.3.4, 5.5.1.-
242. ATP + CoA + Benzoyl acetate <=> PPi + AMP + Benzoyl acetyl-CoA
  benzoyl acetate: CoA ligase, rxn03752; EC 6.2.1.-; dG'0 -2.8 +/- 0.4 kcal/mol (eQuilibrator)
243. H+ + Benzoyl acetate => CO2 + Acetophenone
  acetophenone:carbon-dioxide ligase (ADP-forming), rxn03753; EC 6.4.1.-, 6.4.1.8
244. H2O + 2 ATP + H2CO3 + Acetophenone <=> 2 ADP + 2 Phosphate + 2 H+ + Benzoyl acetate
  acetophenone:carbon-dioxide ligase (ADP-forming), rxn39499; EC 6.4.1.8; dG'0 -7.7 +/- 0.4 kcal/mol (eQuilibrator)
245. NADH + O2 + H+ + Benzoate => NAD + cis-1,2-dihydroxybenzoate
  R05621, rxn03897; EC 1.14.12.10
246. NADPH + O2 + H+ + Benzoate => NADP + cis-1,2-dihydroxybenzoate
  R05622, rxn03898; EC 1.14.12.10
247. NADH + O2 + 2 H+ + 1-Hydroxy-2-naphthoate => H2O + NAD + CO2 + 1,2-Naphthalenediol
  1-hydroxy-2-naphthoate,NADH:oxygen oxidoreductase (2-hydroxylating, decarboxylating), rxn03906; EC 1.14.13.1, 1.14.13.135
248. H2O + NAD + 1-Hydroxy-2-naphthaldehyde => NADH + 2 H+ + 1-Hydroxy-2-naphthoate
  R05649, rxn03921; EC 1.2.1.-; dG'0 -8.3 +/- 0.4 kcal/mol (eQuilibrator)
249. Toluol => p-Cresol
  R05666, rxn03937
250. H2O + 2-Hydroxy-5-methyl-cis,cis-muconic semialdehyde => Formate + H+ + 2-Hydroxy-cis-hex-2,4-dienoate
  2-Hydroxy-5-methyl-cis,cis-muconic-semialdehyde formylhydrolase, rxn04096; EC 3.7.1.9; dG'0 -9.8 +/- 0.6 kcal/mol (eQuilibrator)
251. Fumarate + 2-Methylnaphthalene <=> Naphthyl-2-methyl-succinic acid
  R06903, rxn04712; EC 4.1.99.-; dG'0 -10.3 +/- 0.5 kcal/mol (eQuilibrator)
252. (S)-1-Phenylethanol <=> 2 H+ + Acetophenone + 2 e-
  (S)-1-phenylethanol:NAD+ oxidoreductase, rxn11652; EC 1.1.-.-, 1.1.1.311
253. NAD + (S)-1-Phenylethanol <=> NADH + H+ + Acetophenone
  (S)-1-phenylethanol:NAD+ oxidoreductase, rxn39498; EC 1.1.1.311; dG'0 6.4 +/- 0.3 kcal/mol (eQuilibrator)
254. H2O + Phenylcarbinol + Oxidizedferredoxin <=> O2 + 2 H+ + Toluol + Reducedferredoxin
  toluene, ferredoxin:oxygen oxidoreductase, rxn11959; EC 1.14.13.-, 1.14.15.-
255. 2 H2O + 2 ATP + Benzoyl-CoA + Reducedferredoxin <=> 2 ADP + 2 Phosphate + Cyclohexa-1,5-dienecarbonyl-CoA + Oxidizedferredoxin
  cyclohexa-1,5-diene-1-carbonyl-CoA:ferredoxin oxidoreductase (aromatizing, ATP-forming), rxn39342
256. 2 H+ + 4-Hydroxybenzoyl-CoA + Reducedferredoxin <=> H2O + Benzoyl-CoA + Oxidizedferredoxin
  benzoyl-CoA:acceptor oxidoreductase, rxn39495

These steps belong to the KEGG pathway Degradation of aromatic compounds. (part 2 of 2)